Organism: Helicobacter hepaticus (strain ATCC 51449 / 3B1)

Sub-pathway: malonyl-CoA from acetyl-CoA
Step 1 of 1: Acetyl-coenzyme A carboxylase carboxyl transferase subunit alpha, gene accA (HH_0726), UniProt Q7VI82, EC 2.1.3.15
  N(6)-carboxybiotinyl-L-lysyl-[protein] + acetyl-CoA = N(6)-biotinyl-L-lysyl-[protein] + malonyl-CoA [RHEA:54728]
  Location: Cytoplasm
  Function: Component of the acetyl coenzyme A carboxylase (ACC) complex. First, biotin carboxylase catalyzes the carboxylation of biotin on its carrier protein (BCCP) and then the CO(2) group is transferred by the carboxyltransferase to acetyl-CoA to form malonyl-CoA.
  Evidence for the pathway: by sequence model

Pathway: malonyl-CoA biosynthesis (lipid metabolism) in Helicobacter hepaticus (strain ATCC 51449 / 3B1).
